Organism: Saccharomyces cerevisiae S288C
Source: YeastCyc 27.5

Reactions in order:
1. L-threonine => (2Z)-2-aminobut-2-enoate + H2O
   part of the overall reaction L-threonine => 2-oxobutanoate + ammonium
   enzyme: threonine ammonia-lyase, encoded by ILV1 (YER086W)
   enzyme: L-threonine deaminase, encoded by CHA1 (YCL064C)
2. (2Z)-2-aminobut-2-enoate => 2-iminobutanoate (spontaneous)
   part of the overall reaction L-homoserine => ammonium + 2-oxobutanoate
   enzyme: cystathionine gamma-lyase, encoded by CYS3 (YAL012W)
3. 2-iminobutanoate + H2O => 2-oxobutanoate + ammonium (EC 3.5.99.10; spontaneous)
   part of the overall reaction L-homoserine => ammonium + 2-oxobutanoate
   enzyme: cystathionine gamma-lyase, encoded by CYS3 (YAL012W)
   follows step 1
4. H+ + pyruvate + 2-oxobutanoate => (S)-2-aceto-2-hydroxybutanoate + CO2 (EC 2.2.1.6)
   enzyme: acetolactate synthase, encoded by ILV2 (YMR108W) + ILV6 (YCL009C)
   follows step 1
5. H+ + (S)-2-aceto-2-hydroxybutanoate + NADPH => (R)-2,3-dihydroxy-3-methylpentanoate + NADP+ (EC 1.1.1.86)
   enzyme: acetohydroxyacid reductoisomerase, encoded by ILV5 (YLR355C)
6. (R)-2,3-dihydroxy-3-methylpentanoate => (S)-3-methyl-2-oxopentanoate + H2O (EC 4.2.1.9)
   enzyme: dihydroxy-acid dehydratase, encoded by ILV3 (YJR016C)
7. L-glutamate + (S)-3-methyl-2-oxopentanoate <=> L-isoleucine + 2-oxoglutarate (EC 2.6.1.42)
   enzyme: branched-chain amino acid transaminase, encoded by BAT2 (YJR148W); evidence: PMID 8798704, 10989445, 8702755
   enzyme: L-isoleucine:2-oxoglutarate aminotransferase, encoded by BAT1 (YHR208W); evidence: experimental, PMID 8798704, 8702755

Genes (9): ILV1, CHA1, CYS3, ILV2, ILV6, ILV5, ILV3, BAT2, BAT1

This is the pathway L-isoleucine biosynthesis I (from threonine)

Identifier: ILEUSYN-PWY
Pathway class: L-isoleucine Biosynthesis
Part of: superpathway of branched chain amino acid biosynthesis
Evidence: computational, experimental
References: PMID 3289762
